Organism: Salmonella newport (strain SL254)

Member: Anhydro-N-acetylmuramic acid kinase, gene anmK (SNSL254_A1556), UniProt B4T583, EC 2.7.1.170
  1,6-anhydro-N-acetyl-beta-muramate + ATP + H2O = N-acetyl-D-muramate 6-phosphate + ADP + H(+) [RHEA:24952]
  Function: Catalyzes the specific phosphorylation of 1,6-anhydro-N-acetylmuramic acid (anhMurNAc) with the simultaneous cleavage of the 1,6-anhydro ring, generating MurNAc-6-P. Is required for the utilization of anhMurNAc either imported from the medium or derived from its own cell wall murein, and thus plays a role in cell wall recycling.
  Evidence for the pathway: by sequence model
Member: N-acetylmuramic acid 6-phosphate etherase, gene murQ (SNSL254_A2774), UniProt B4T1E8, EC 4.2.1.126
  N-acetyl-D-muramate 6-phosphate + H2O = N-acetyl-D-glucosamine 6-phosphate + (R)-lactate [RHEA:26410]
  Function: Specifically catalyzes the cleavage of the D-lactyl ether substituent of MurNAc 6-phosphate, producing GlcNAc 6-phosphate and D-lactate. Together with AnmK, is also required for the utilization of anhydro-N-acetylmuramic acid (anhMurNAc) either imported from the medium or derived from its own cell wall murein, and thus plays a role in cell wall recycling.
  Evidence for the pathway: by sequence model
Member: N-acetyl-D-glucosamine kinase, gene nagK (SNSL254_A1320), UniProt B4T3Q8, EC 2.7.1.59
  N-acetyl-D-glucosamine + ATP = N-acetyl-D-glucosamine 6-phosphate + ADP + H(+) [RHEA:17417]
  Function: Catalyzes the phosphorylation of N-acetyl-D-glucosamine (GlcNAc) derived from cell-wall degradation, yielding GlcNAc-6-P.
  Evidence for the pathway: by sequence model
Member: Beta-hexosaminidase, gene nagZ (SNSL254_A1308), UniProt B4T3P6, EC 3.2.1.52
  Hydrolysis of terminal non-reducing N-acetyl-D-hexosamine residues in N-acetyl-beta-D-hexosaminides.
  Location: Cytoplasm
  Function: Plays a role in peptidoglycan recycling by cleaving the terminal beta-1,4-linked N-acetylglucosamine (GlcNAc) from peptide-linked peptidoglycan fragments, giving rise to free GlcNAc, anhydro-N-acetylmuramic acid and anhydro-N-acetylmuramic acid-linked peptides.
  Evidence for the pathway: by sequence model

Pathway: peptidoglycan recycling (cell wall biogenesis) in Salmonella newport (strain SL254).
